A lipid-related gene of Arabidopsis thaliana (LIPID MAPS Proteome Database).

Function: Positive brassinosteroid-signaling protein.
Similarity: Contains 1 bHLH (basic helix-loop-helix) domain. {ECO:0000255 PROSITE-ProRule:PRU00981}.
Subcellular Location: Nucleus {ECO:0000305}.
Subunit: Homodimer (Probable). Interacts with the N-terminus of BZR2/BES1. {ECO:0000269 PubMed:15680330, ECO:0000305}.
GO function: DNA binding (IEA); sequence-specific DNA binding transcription factor activity (ISS)
GO process: regulation of transcription, DNA-templated (TAS); transcription, DNA-templated (IMP)
GO component: nucleus (IEA)

Together, these records describe BIM3, transcription factor BIM3 (Arabidopsis thaliana).